Benzoate degradation in Lactiplantibacillus plantarum JDM1
Subsystem of Koduru2022 - Lactobacillus plantarum JDM1 (BioModels MODEL2210190007), a genome-scale metabolic model of Lactiplantibacillus plantarum JDM1. It holds 3 reactions and 2 genes.

- 2-Carboxy-2,5-dihydro-5-oxofuran-2-acetate => 5-Oxo-4,5-dihydrofuran-2-acetate + CO2 + H+ in the cytosol. 4-carboxymuconolactone decarboxylase (EC 4.1.1.44), encoded by COBRAProtein16 [JDM1_RS11530].
- 3-Carboxy-cis,cis-muconate + H+ <=> 4-Carboxymuconolactone in the cytosol. 3-carboxy-cis,cis-muconate cycloisomerase (EC 5.5.1.2), encoded by COBRAProtein66 [JDM1_RS13175].
- 4-Carboxymuconolactone + H+ => 5-Oxo-4,5-dihydrofuran-2-acetate + CO2 in the cytosol. 4-carboxymuconolactone decarboxylase (EC 4.1.1.44), encoded by COBRAProtein16 [JDM1_RS11530].